# 4,4'-diapophytoene desaturase (4,4'-diaponeurosporene-forming) (gene CRTN, UniProt Q4L975, HMDBP14438); also called Dehydrosqualene desaturase

Organism: Staphylococcus haemolyticus JCSC1435
EC: 1.3.8.-
Specific function: Involved in the biosynthesis of the yellow-orange carotenoid staphyloxanthin, which plays a role in the virulence via its protective function against oxidative stress. Catalyzes three successive dehydrogenation reactions that lead to the introduction of three double bonds into 4,4'-diapophytoene (dehydrosqualene), with 4,4'-diapophytofluene and 4,4'-diapo-zeta-carotene as intermediates, and 4,4'-diaponeurosporene (the major deep-yellow pigment in staphylococci strains) as the end product.
Domains: Amino_oxidase (PF01593)

## Associated metabolites
Staphyloxanthin

## Pathways
Biosynthesis of secondary metabolites (map01110); Carotenoid biosynthesis (map00906); staphyloxanthin biosynthesis

## Gene Ontology
Biological process: carotenoid biosynthetic process; pathogenesis
Molecular function: oxidoreductase activity

## References
PMID 16237012